2 Acetyl-CoA = CoA + Acetoacetyl-CoA ( Lysine degradation )

Organism: Homo sapiens
Source: INOH (Pathway Commons 12) MI0021696

Steps:

(1) Transference
Equation: Acetoacetyl-CoA + CoA <=> 2 Acetyl-CoA
Takes place in: cell
Catalysed by: ACAT2 | ACAT1
Where:
  CoA = coenzyme A
Follows, from another pathway: NAD+ + (S)-3-Hydroxy-butanoyl-CoA = NADH + Acetoacetyl-CoA ( Lysine degradation )

Members (2): ACAT1, ACAT2